A compound

Properties:
  Formula: C22H28N2O5
  Exact mass: 400.1998
  Mol weight: 400.47

Reactions:
  S-Adenosyl-L-methionine + this compound <=> S-Adenosyl-L-homocysteine + Deacetylvindoline (R03229, EC 2.1.1.94)

Name of this compound: 11-O-Demethyl-17-O-deacetylvindoline
KEGG compound C04318

Cross-references:
  PubChem: 6976
  ChEBI: 16147
  NIKKAJI: J833.364E
